MNXR136832: 3,4-dihydroxyphenyl-beta-hydroxypropionyl-coa lyase

Reaction: acetyl-CoA + 3,4-dihydroxyphenylacetaldehyde = 3,4-dihydroxyphenyl-beta-hydroxypropionyl-coa
Not balanced or not checked.
Compounds:
- acetyl-CoA (MNXM1104266; chebi:57288), C23H34N7O17P3S, charge -4, SMILES CC(=O)SCCNC(=O)CCNC(=O)[C@H](O)C(C)(C)COP(=O)([O-])OP(=O)([O-])OC[C@H]1O[C@@H](N2C=NC3=C2N=CN=C3N)[C@H](O)[C@@H]1OP(=O)([O-])[O-]
- 3,4-dihydroxyphenylacetaldehyde (MNXM1401; chebi:27978), C8H8O3, charge 0, SMILES O=CCC1=CC=C(O)C(O)=C1
- 3,4-dihydroxyphenyl-beta-hydroxypropionyl-coa (MNXM9956; seedM:cpd16655)

The same reaction in each source database:
- ModelSEED rxn12240 (3,4-dihydroxyphenyl-beta-hydroxypropionyl-coa lyase; RXNIM-6094): 3,4-dihydroxyphenyl-beta-hydroxypropionyl-coa = Acetyl-CoA + Protocatechuatealdehyde
